C8x-C8y:*-C6a:C8y+N5y-C8y+N5x; N5y-N5x:C1y-*:C8x+C8x-C8x+C8y
KEGG reaction class RC02877 (atom-type changes at the reaction centre, the different atoms and the matched atoms)

Substrate-product pairs:
Nicotinate D-ribonucleotide / Quinolinate

Reactions:
Nicotinate D-ribonucleotide + Diphosphate + CO2 <=> Quinolinate + 5-Phospho-alpha-D-ribose 1-diphosphate (R03348)

Pathways:
Nicotinate and nicotinamide metabolism (rn00760)
Metabolic pathways (rn01100)
Biosynthesis of cofactors (rn01240)

Orthologs:
nicotinate-nucleotide pyrophosphorylase (carboxylating) [EC:2.4.2.19] (K00767)
